Organism: Pseudomonas aeruginosa PAO1
Location: Cytoplasmic Membrane

Protein: TadC TadC (tadC, PA4300); also called tadC